benzyloxycarbonylleucyl-leucyl-leucine aldehyde
Oncorhynchus mykiss, Comparative Toxicogenomics Database, MeSH C072553

Interactions in context:
- benzyloxycarbonylleucyl-leucyl-leucine aldehyde inhibits the reaction [beta-Naphthoflavone results in increased expression of AHR mRNA] (PMID 17627897)
- benzyloxycarbonylleucyl-leucyl-leucine aldehyde inhibits the reaction [beta-Naphthoflavone results in increased expression of CYP1A1 protein] (PMID 17627897)
